Pathway figure: Action of Leu and its metabolites
Paper: Double-Edge Effects of Leucine on Cancer Cells. Burkitkan Akbay, et al. Biomolecules. 2024 Nov;14(11). PMC11591885, F1
Candidate Homo sapiens genes, from OCR of the figure and alias matching: SLC7A5, LARS1, SESN2, HPPD, AKT1, BCAT2, TSC2, TSC1, TBC1D7, RPS6KB1, EIF4EBP1

Caption: Schematic representation of the action of Leu and its metabolites. Solute carrier family 7 member 5 (SLC7A5) transports extracellular Leu into the cells. Amino acid sensors, namely leucyl-tRNA synthetase (LARS1) and sestrin 2 (SESN2), detect cytosolic Leu. SESN2 alleviates the inhibitory function of GTPase-activating protein toward Rags 1 (GATOR1) and GTPase-activating protein toward Rags 2 (GATOR2), leading to the activation of the mechanistic target of rapamycin complex 1 (mTORC1) signaling pathway, which further promotes muscle protein synthesis (MPS). Leu metabolites also promote MPS via mTORC1. Branched-chain amino transferase 2 (BCAT2) converts Leu to α-ketoisocaproate (KIC), which phosphorylates p70 ribosomal protein S6 kinase 1 (RPS6KB1) and eukaryotic translation initiation factor 4E-binding protein 1 (4E-BP1), both markers of mTORC1 activation, thereby increasing MPS. KIC can be further metabolized to β-hydroxy-β-methylbutyrate (HMB) by KIC dioxygenase and to isovaleryl-CoA by branched-chain α-keto acid dehydrogenase complex (BCKDC). Rag GTPases are crucial in this pathway. RagA/B typically bind GTP when Leu is abundant, while RagC/D are in the GDP-bound state. The RagA–RagC and RagB–RagD heterodimers are key pairs interacting with mTORC1 on the lysosomal membrane, activating it in response to Leu and promoting MPS. Both HMB and isovaleryl-CoA are involved in energy production. HMB increases MPS by activating the AKT1-mTORC1 signaling pathway. However, whether HMB promotes MPS via the AKT1-mTORC1 axis is not fully characterized, as the effect of HMB on the tuberous sclerosis complex 1-tuberous sclerosis complex 2-TBC1 domain family member 7 (TSC1-TSC2-TBC1D7) complex, the intermediate between AKT1 and mTORC1. Arrows stand for “activation”, “stimulation”. Bars stand for “inhibition”. Question mark stands for “uninvestigated”
